CDP-ascarylose biosynthesis in Yersinia pestis

Class: Nucleotide-sugar biosynthesis

Member: CDP-6-deoxy-L-threo-D-glycero-4-hexulose-3-dehydrase reductase, gene ascD (YPO3116), UniProt P68641, EC 1.17.1.-
  Function: Participates in the conversion of CDP-6-deoxy-D-glycero-L-threo-4-hexulose to 3,6-dideoxy-D-glycero-D-glycero-4-hexulose together with CDP-6-deoxy-D-glycero-L-threo-4-hexulose-3-dehydrase (E1) in two consecutive steps. The detailed mechanism of E3 is not yet resolved (By similarity).
